Pathway figure: Key players of the CoA biosynthetic pathway in bacteria, yeast and mammals
Paper: Regulation of the CoA Biosynthetic Complex Assembly in Mammalian Cells. Jovana Baković, et al. Int J Mol Sci. 2021 Feb;22(3):1131. PMC7865483, F7
Automatic matches of the figure's words to Homo sapiens gene names (unchecked): PPCS, PPCDC, FGF2, COASY

Caption: (A) Key players of the CoA biosynthetic pathway in bacteria, yeast and mammals. Solid rectangle indicates components of the CoA-synthesizing protein complex (CoA-SPC) described in yeast []. Dotted rectangle indicates a potential CoA biosynthetic complex (CoA-BC) in mammalian cells. (B) Negative and positive regulators of CoA biosynthesis in mammalian cells. Apart from the outer mitochondrial membrane (OMM), CoAsy was found to be localized in the mitochondrial matrix and nucleus [,,,].
